L-isoleucine biosynthesis in Escherichia coli (strain K12)

Class: Amino-acid biosynthesis

Sub-pathway: 2-oxobutanoate from L-threonine
Member: 2-iminobutanoate/2-iminopropanoate deaminase, gene ridA (b4243), UniProt P0AF93, EC 3.5.99.10
  2-iminobutanoate + H2O = 2-oxobutanoate + NH4(+) [RHEA:39975]
  2-iminopropanoate + H2O = pyruvate + NH4(+) [RHEA:40671]
  Location: Cytoplasm
  Evidence for the pathway: by similarity
Step 1 of 1: L-threonine dehydratase biosynthetic IlvA, gene ilvA (b3772), UniProt P04968, EC 4.3.1.19
  L-threonine = 2-oxobutanoate + NH4(+) [RHEA:22108]
  Cofactors: pyridoxal 5'-phosphate
  Regulation: Isoleucine allosterically inhibits whereas valine allosterically activates this enzyme.

Sub-pathway: L-isoleucine from 2-oxobutanoate
Step 1 of 4: Acetolactate synthase isozyme 1 large subunit, gene ilvB (b3671), UniProt P08142, EC 2.2.1.6
  2 pyruvate + H(+) = (2S)-2-acetolactate + CO2 [RHEA:25249]
  Cofactors: Mg(2+), thiamine diphosphate
Step 1 of 4: Putative acetolactate synthase isozyme 2 large subunit, gene ilvG (b4488), UniProt P0DP89
  Cofactors: FAD
  Function: N-terminal pseudogene fragment of this gene. If the reading frame is restored, catalyzes the first step in the biosynthesis of branched-chain amino acids.
Step 1 of 4: Acetolactate synthase isozyme 2 large subunit, gene ilvG, UniProt P0DP90, EC 2.2.1.6
  2 pyruvate + H(+) = (2S)-2-acetolactate + CO2 [RHEA:25249] PMID:9581571
  Cofactors: FAD, Mg(2+), thiamine diphosphate
  Regulation: Inhibited by the herbicides chlorimuron ethyl, chlorsulfuron and imazapyr.
Step 1 of 4: Acetolactate synthase isozyme 3 small subunit, gene ilvH (b0078), UniProt P00894, EC 2.2.1.6
  2 pyruvate + H(+) = (2S)-2-acetolactate + CO2 [RHEA:25249]
  Regulation: Sensitive to valine inhibition.
Step 1 of 4: Acetolactate synthase isozyme 3 large subunit, gene ilvI (b0077), UniProt P00893, EC 2.2.1.6
  2 pyruvate + H(+) = (2S)-2-acetolactate + CO2 [RHEA:25249]
  Cofactors: Mg(2+), thiamine diphosphate
  Regulation: Sensitive to valine inhibition.
Step 1 of 4: Acetolactate synthase isozyme 2 small subunit, gene ilvM (b3769), UniProt P0ADG1, EC 2.2.1.6
  2 pyruvate + H(+) = (2S)-2-acetolactate + CO2 [RHEA:25249]
  Cofactors: Mg(2+), thiamine diphosphate
Step 1 of 4: Acetolactate synthase isozyme 1 small subunit, gene ilvN (b3670), UniProt P0ADF8, EC 2.2.1.6
  2 pyruvate + H(+) = (2S)-2-acetolactate + CO2 [RHEA:25249]
Step 2 of 4: Ketol-acid reductoisomerase (NADP(+)), gene ilvC (b3774), UniProt P05793, EC 1.1.1.86
  (2R)-2,3-dihydroxy-3-methylbutanoate + NADP(+) = (2S)-2-acetolactate + NADPH + H(+) [RHEA:22068] PMID:15654896, PMID:21515217, PMID:2653423, PMID:9015391
  (2R,3R)-2,3-dihydroxy-3-methylpentanoate + NADP(+) = (S)-2-ethyl-2-hydroxy-3-oxobutanoate + NADPH + H(+) [RHEA:13493]
  Cofactors: Mg(2+)
  Regulation: Inhibited by N-hydroxy-N-isopropyloxamate (IpOHA).
  Location: Cytoplasm
  Function: Involved in the biosynthesis of branched-chain amino acids (BCAA). Catalyzes an alkyl-migration followed by a ketol-acid reduction of (S)-2-acetolactate (S2AL) to yield (R)-2,3-dihydroxy-isovalerate. In the isomerase reaction, S2AL is rearranged via a Mg-dependent methyl migration to produce 3-hydroxy-3-methyl-2-ketobutyrate (HMKB). In the reductase reaction, this 2-ketoacid undergoes a metal-dependent reduction by NADPH to yield (R)-2,3-dihydroxy-isovalerate. Also able to use 2-ketopantoate, 2-ketoisovalerate, 2-ketovalerate, 2-ketobutyrate, 3-hydroxypyruvate, 3-hydroxy-2-ketobutyrate and pyruvate (PubMed:15654896).
  Evidence for the pathway: curator inference (PMID:2653423)
Step 3 of 4: Dihydroxy-acid dehydratase, gene ilvD (b3771), UniProt P05791, EC 4.2.1.9
  (2R)-2,3-dihydroxy-3-methylbutanoate => 3-methyl-2-oxobutanoate + H2O [RHEA:24809] PMID:13727223, PMID:7771772, PMID:8325851
  (2R,3R)-2,3-dihydroxy-3-methylpentanoate => (S)-3-methyl-2-oxopentanoate + H2O [RHEA:27694] PMID:13727223
  Cofactors: [2Fe-2S] cluster, Mg(2+)
  Function: Functions in the biosynthesis of branched-chain amino acids. Catalyzes the dehydration of (2R,3R)-2,3-dihydroxy-3-methylpentanoate (2,3-dihydroxy-3-methylvalerate) into 2-oxo-3-methylpentanoate (2-oxo-3-methylvalerate) and of (2R)-2,3-dihydroxy-3-methylbutanoate (2,3-dihydroxyisovalerate) into 2-oxo-3-methylbutanoate (2-oxoisovalerate), the penultimate precursor to L-isoleucine and L-valine, respectively.
  Evidence for the pathway: experimental (PMID:3550695)
Step 4 of 4: Branched-chain-amino-acid aminotransferase, gene ilvE (b3770), UniProt P0AB80, EC 2.6.1.42
  L-leucine + 2-oxoglutarate = 4-methyl-2-oxopentanoate + L-glutamate [RHEA:18321]
  L-isoleucine + 2-oxoglutarate = (S)-3-methyl-2-oxopentanoate + L-glutamate [RHEA:24801]
  L-valine + 2-oxoglutarate = 3-methyl-2-oxobutanoate + L-glutamate [RHEA:24813]
  Cofactors: pyridoxal 5'-phosphate
